Category: Biogenesis of lysosomal organelles complex 2
Organism: Homo sapiens
Source: HGNC, mainclass

Members (3):
1. HPS3, HPS5, HPS6